Pathway figure: Homology modeling of Staphylococcus aureus phenol-soluble modulins (PSMs)
Paper: Staphylococcus aureus Phenol-Soluble Modulins α1–α3 Act as Novel Toll-Like Receptor (TLR) 4 Antagonists to Inhibit HMGB1/TLR4/NF-κB Signaling Pathway. Ming Chu, et al. Front Immunol. 2018;9:862. PMC5996891, F5
Automatic matches of the figure's words to Homo sapiens gene names (unchecked): PSMA1, PSMA2, PSMA3, PSMA4, PSMB1, PSMB2

Caption: Homology modeling of Staphylococcus aureus phenol-soluble modulins (PSMs). (A) Alignment of amino acid sequences of PSMα1, PSMα2, PSMα3, PSMα4, PSMβ1, PSMβ2, and δ-toxin. Sequence alignments were generated using Clustal Omega. Conserved, conservative, and semiconservative substitutions are indicated using asterisks, colons, and periods, respectively. The three-dimensional model of PSMα1 (B), PSMα2 (C), PSMα3 (D), PSMα4 (E), δ-toxin (F), PSMβ1 (G), and PSMβ2 (H) were generated by MODELLER. Side chains that may participate in salt bridges are shown explicitly. Secondary structural elements are depicted as ribbons (coils, α-helices; arrows, β-sheets). Color is based on secondary structures (α-helices, red; β-sheets, sky blue; loops, green). The side chains are shown as sticks with carbon, oxygen, and nitrogen colored gray, red, and blue.
